Notch signaling pathway - Homo sapiens (human)
KEGG pathway hsa04330
Organism: Homo sapiens (human) (Eukaryotes > Animals > Mammals > Primates)
Class: Environmental Information Processing > Signal transduction

The Notch signaling pathway is an evolutionarily conserved, intercellular signaling mechanism essential for proper embryonic development in all metazoan organisms in the Animal kingdom. The Notch proteins (Notch1-Notch4 in vertebrates) are single-pass receptors that are activated by the Delta (or Delta-like) and Jagged/Serrate families of membrane-bound ligands. They are transported to the plasma membrane as cleaved, but otherwise intact polypeptides. Interaction with ligand leads to two additional proteolytic cleavages that liberate the Notch intracellular domain (NICD) from the plasma membrane. The NICD translocates to the nucleus, where it forms a complex with the DNA binding protein CSL, displacing a histone deacetylase (HDAc)-co-repressor (CoR) complex from CSL. Components of an activation complex, such as MAML1 and histone acetyltransferases (HATs), are recruited to the NICD-CSL complex, leading to the transcriptional activation of Notch target genes.

Interactions and regulation
  Key: -> activation, -| inhibition, => induced expression, =| repressed expression, --- binding, -+- dissociation, ..> indirect effect, -/- lost interaction, ... state change.
  LFNG/MFNG/RFNG -> NOTCH1 group (NOTCH1, NOTCH2, NOTCH3, NOTCH4) (inhibition)
  NOTCH1 group -> DTX2 group (DTX2, DTX3L, DTX1, DTX3, DTX4)
  NOTCH1 group is linked to RBPJL/RBPJ via Notch intracellular domain
  RBPJL/RBPJ => HES1/HES5; PTCRA; HEY1/HEY2/HEYL; NRARP
  RBPJL/RBPJ --- SNW1
  DLL3/DLL1/DLL4 -> NOTCH1 group
  JAG1/JAG2 -> NOTCH1 group (inhibition)
  ADAM17 -> NOTCH1 group
  NUMB/NUMBL -| NOTCH1 group
  ITCH -| NOTCH1 group (ubiquitination)
  the complex of APH1A/APH1B + PSEN1/PSEN2 + PSENEN + NCSTN -> NOTCH1 group
  the complex of CREBBP group (CREBBP, EP300, KAT2A, KAT2B) + MAML3/MAML2/MAML1 -> RBPJL/RBPJ
  DVL1/DVL2/DVL3 -| NOTCH1 group
  SPEN -| RBPJL/RBPJ
  HES1 -| RBPJL/RBPJ
  the complex of HDAC1/HDAC2 + CTBP1/CTBP2 -| RBPJL/RBPJ
  the complex of HDAC1/HDAC2 + TLE7 group (TLE7, TLE1, TLE2, TLE3, TLE4, TLE6) -| RBPJL/RBPJ
  NRARP -| RBPJL/RBPJ
  the complex of HDAC1/HDAC2 + CIRSR + NCOR2 -| RBPJL/RBPJ
  ATXN1L/ATXN1 -| RBPJL/RBPJ
  RITA1 -| RBPJL/RBPJ (binding/association)

Genes
  TLE7 (102723796): TLE family member 7 [K04497]
  DLL3 (10683): delta like canonical Notch ligand 3 [K06051]
  RBPJL (11317): recombination signal binding protein for immunoglobulin kappa J region like [K06053]
  DTX2 (113878): deltex E3 ubiquitin ligase 2 [K06058; EC 2.3.2.27]
  CREBBP (1387): CREB binding lysine acetyltransferase [K04498; EC 2.3.1.48]
  CTBP1 (1487): C-terminal binding protein 1 [K04496; EC 1.1.1.428]
  CTBP2 (1488): C-terminal binding protein 2 [K04496; EC 1.1.1.428]
  DTX3L (151636): deltex E3 ubiquitin ligase 3L [K06058; EC 2.3.2.27]
  PTCRA (171558): pre T cell antigen receptor alpha [K06056]
  JAG1 (182): jagged canonical Notch ligand 1 [K06052]
  DTX1 (1840): deltex E3 ubiquitin ligase 1 [K06058; EC 2.3.2.27]
  DVL1 (1855): dishevelled segment polarity protein 1 [K02353]
  DVL2 (1856): dishevelled segment polarity protein 2 [K02353]
  DVL3 (1857): dishevelled segment polarity protein 3 [K02353]
  DTX3 (196403): deltex E3 ubiquitin ligase 3 [K06058; EC 2.3.2.27]
  EP300 (2033): EP300 lysine acetyltransferase [K04498; EC 2.3.1.48]
  SNW1 (22938): SNW domain containing 1 [K06063]
  SPEN (23013): spen family transcriptional repressor [K25100]
  DTX4 (23220): deltex E3 ubiquitin ligase 4 [K06058; EC 2.3.2.27]
  NCSTN (23385): nicastrin [K06171]
  HEY1 (23462): hes related family bHLH transcription factor with YRPW motif 1 [K09091]
  HEY2 (23493): hes related family bHLH transcription factor with YRPW motif 2 [K09091]
  KAT2A (2648): lysine acetyltransferase 2A [K06062; EC 2.3.1.48]
  HEYL (26508): hes related family bHLH transcription factor with YRPW motif like [K09091]
  DLL1 (28514): delta like canonical Notch ligand 1 [K06051]
  HDAC1 (3065): histone deacetylase 1 [K06067; EC 3.5.1.98]
  HDAC2 (3066): histone deacetylase 2 [K06067; EC 3.5.1.98]
  HES1 (3280): hes family bHLH transcription factor 1 [K06054]
  ATXN1L (342371): ataxin 1 like [K23616]
  RBPJ (3516): recombination signal binding protein for immunoglobulin kappa J region [K06053]
  JAG2 (3714): jagged canonical Notch ligand 2 [K06052, K21635]
  HES5 (388585): hes family bHLH transcription factor 5 [K06055]
  LFNG (3955): LFNG O-fucosylpeptide 3-beta-N-acetylglucosaminyltransferase [K05948; EC 2.4.1.222]
  MFNG (4242): MFNG O-fucosylpeptide 3-beta-N-acetylglucosaminyltransferase [K05948; EC 2.4.1.222]
  NRARP (441478): NOTCH regulated ankyrin repeat protein [K26480]
  NOTCH1 (4851): notch receptor 1 [K02599]
  NOTCH2 (4853): notch receptor 2 [K02599, K20994]
  NOTCH3 (4854): notch receptor 3 [K02599, K20995]
  NOTCH4 (4855): notch receptor 4 [K02599, K20996]
  APH1A (51107): aph-1A gamma-secretase subunit [K06172]
  DLL4 (54567): delta like canonical Notch ligand 4 [K06051]
  MAML3 (55534): mastermind like transcriptional coactivator 3 [K06061]
  PSENEN (55851): presenilin enhancer, gamma-secretase subunit [K06170]
  PSEN1 (5663): presenilin 1 [K04505; EC 3.4.23.-]
  PSEN2 (5664): presenilin 2 [K04522; EC 3.4.23.-]
  RFNG (5986): RFNG O-fucosylpeptide 3-beta-N-acetylglucosaminyltransferase [K05948; EC 2.4.1.222]
  ATXN1 (6310): ataxin 1 [K23616]
  ADAM17 (6868): ADAM metallopeptidase domain 17 [K06059; EC 3.4.24.86]
  TLE1 (7088): TLE family member 1, transcriptional corepressor [K04497]
  TLE2 (7089): TLE family member 2, transcriptional corepressor [K04497]
  TLE3 (7090): TLE family member 3, transcriptional corepressor [K04497]
  TLE4 (7091): TLE family member 4, transcriptional corepressor [K04497]
  TLE6 (79816): TLE family member 6, subcortical maternal complex member [K04497]
  APH1B (83464): aph-1B gamma-secretase subunit [K06172]
  ITCH (83737): itchy E3 ubiquitin protein ligase [K05632; EC 2.3.2.26]
  MAML2 (84441): mastermind like transcriptional coactivator 2 [K06061]
  RITA1 (84934): RBPJ interacting and tubulin associated 1 [K28984]
  NUMB (8650): NUMB endocytic adaptor protein [K06057]
  KAT2B (8850): lysine acetyltransferase 2B [K06062; EC 2.3.1.48]
  NUMBL (9253): NUMB like endocytic adaptor protein [K06057]
  CIRSR (9541): corepressor of RBPJ and splicing regulator [K06066]
  NCOR2 (9612): nuclear receptor corepressor 2 [K06065]
  MAML1 (9794): mastermind like transcriptional coactivator 1 [K06061]

Compounds on the reference map, across all species
Notch intracellular domain

Network elements
  Notch signaling pathway (N00086): (DLL,JAG) -> NOTCH -> (NICD+RBPJ) => (HES1,HEY1)
  Notch proteolytic activation (N01478): NOTCH -- ADAM17 >> (PSEN+PSENEN+NCSTN+APH1) -> NICD

Drugs
  Vorinostat (JAN/USAN); Romidepsin (JAN/USAN/INN); Apratastat (USAN/INN); Begacestat (USAN/INN); Belinostat (USAN/INN); Tarenflurbil (USAN/INN); Aderbasib (USAN/INN); Entinostat (JAN/USAN/INN); Mocetinostat dihydrobromide (USAN); Semagacestat (USAN/INN); Mocetinostat (USAN/INN); Avagacestat (USAN); Panobinostat lactate (JAN); Abexinostat (USAN); Abexinostat hydrochloride (USAN); Panobinostat (USAN/INN); Quisinostat (USAN/INN); Quisinostat hydrochloride (USAN); Enoticumab (USAN/INN); Nirogacestat (USAN/INN); Remetinostat (USAN/INN); Rovalpituzumab tesirine (USAN/INN); Tucidinostat (JAN/USAN/INN); Rovalpituzumab (USAN); Navicixizumab (USAN/INN); Crenigacestat (USAN/INN); Tinostamustine (USAN/INN); Brontictuzumab (USAN/INN); Nanatinostat (USAN); Nirogacestat hydrobromide (USAN); Dilpacimab (USAN/INN); Tarextumab (USAN/INN); Osugacestat (USAN/INN); Bocodepsin (USAN); Bocodepsin besylate (USAN); Resminostat (INN); Varegacestat (USAN/INN); Peluntamig (USAN/INN); Nivegacetor (USAN/INN)

Related pathways
  MAPK signaling pathway

References
  Hansson EM et al. Notch signaling in development and disease. Semin Cancer Biol 14:320-8 (2004) doi:10.1016/j.semcancer.2004.04.011
  Callahan R and Egan SE. Notch signaling in mammary development and oncogenesis. J Mammary Gland Biol Neoplasia 9:145-63 (2004) doi:10.1023/B:JOMG.0000037159.63644.81
  Zweidler-McKay PA and Pear WS. Notch and T cell malignancy. Semin Cancer Biol 14:329-40 (2004) doi:10.1016/j.semcancer.2004.04.012
  Wu L and Griffin JD. Modulation of Notch signaling by mastermind-like (MAML) transcriptional co-activators and their involvement in tumorigenesis. Semin Cancer Biol 14:348-56 (2004) doi:10.1016/j.semcancer.2004.04.014
  Tsukumo S and Yasutomo K. Notch governing mature T cell differentiation. J Immunol 173:7109-13 (2004) doi:10.4049/jimmunol.173.12.7109
  Haltiwanger RS. Regulation of signal transduction pathways in development by glycosylation. Curr Opin Struct Biol 12:593-8 (2002) doi:10.1016/S0959-440X(02)00371-8
  Koo EH and Kopan R. Potential role of presenilin-regulated signaling pathways in sporadic neurodegeneration. Nat Med 10 Suppl:S26-33 (2004) doi:10.1038/nm1065
  Okano H et al. Musashi: a translational regulator of cell fate. J Cell Sci 115:1355-9 (2002)
  Haltiwanger RS and Stanley P. Modulation of receptor signaling by glycosylation: fringe is an O-fucose-beta1,3-N-acetylglucosaminyltransferase. Biochim Biophys Acta 1573:328-35 (2002) doi:10.1016/S0304-4165(02)00400-2
  Das G et al. The atypical cadherin Flamingo links Frizzled and Notch signaling in planar polarity establishment in the Drosophila eye. Dev Cell 2:655-66 (2002) doi:10.1016/S1534-5807(02)00147-8
  Cooper MT and Bray SJ. Frizzled regulation of Notch signalling polarizes cell fate in the Drosophila eye. Nature 397:526-30 (1999) doi:10.1038/17395
  Tanigaki K et al. Regulation of B cell development by Notch/RBP-J signaling. Semin Immunol 15:113-9 (2003) doi:10.1016/S1044-5323(03)00008-3
